RHEA:17077: dimethylglycine oxidase

Enzyme classification: EC 1.5.3.10, dimethylglycine oxidase
Equation: N,N-dimethylglycine + O2 + H2O = sarcosine + formaldehyde + H2O2
Left side:
- N,N-dimethylglycine [N,N-dimethylglycine zwitterion]: CHEBI:58251; formula C4H9NO2, charge 0; SMILES C[NH+](C)CC(=O)[O-]
- O2 [dioxygen]: CHEBI:15379; formula O2, charge 0; SMILES O=O
- H2O [water]: CHEBI:15377; formula H2O, charge 0; SMILES O
Right side:
- sarcosine [sarcosine zwitterion]: CHEBI:57433; formula C3H7NO2, charge 0; SMILES C[NH2+]CC(=O)[O-]
- formaldehyde: CHEBI:16842; formula CH2O, charge 0; SMILES C=O
- H2O2 [hydrogen peroxide]: CHEBI:16240; formula H2O2, charge 0; SMILES OO
Reaction SMILES (left to right): C[NH+](C)CC(=O)[O-].O=O.[H]O[H]>>C[NH2+]CC(=O)[O-].[H]C([H])=O.[H]OO[H]
Status: approved, chemically balanced.
Gene Ontology function: GO:0047866 dimethylglycine oxidase activity
Cross-references: MetaCyc DIMETHYLGLYCINE-OXIDASE-RXN; KEGG R01564
Comment: Published in: Mori, N., Kawakami, B., Tani, Y. and Yamada, H. Purification and properties of dimethylglycine oxidase from Cylindrocarpon didymum M-1. Agric. Biol. Chem. 44 (1980) 1383–1389.

Enzymes curated in Swiss-Prot (1 proteins, 1 organisms):
- Arthrobacter globiformis: dmg, Dimethylglycine oxidase (Q9AGP8; experimental; PMID:11422368)
